Organism: Actinobacillus pleuropneumoniae serotype 3 (strain JL03)

Sub-pathway: L-valine from pyruvate
Step 2 of 4: Ketol-acid reductoisomerase (NADP(+)), gene ilvC (APJL_1897), UniProt B0BTD3, EC 1.1.1.86
  (2R)-2,3-dihydroxy-3-methylbutanoate + NADP(+) = (2S)-2-acetolactate + NADPH + H(+) [RHEA:22068]
  (2R,3R)-2,3-dihydroxy-3-methylpentanoate + NADP(+) = (S)-2-ethyl-2-hydroxy-3-oxobutanoate + NADPH + H(+) [RHEA:13493]
  Cofactors: Mg(2+)
  Evidence for the pathway: by sequence model
Step 3 of 4: Dihydroxy-acid dehydratase, gene ilvD (APJL_0097), UniProt B0BS03, EC 4.2.1.9
  (2R)-2,3-dihydroxy-3-methylbutanoate => 3-methyl-2-oxobutanoate + H2O [RHEA:24809]
  (2R,3R)-2,3-dihydroxy-3-methylpentanoate => (S)-3-methyl-2-oxopentanoate + H2O [RHEA:27694]
  Cofactors: [2Fe-2S] cluster, Mg(2+)
  Evidence for the pathway: by sequence model

Pathway: L-valine biosynthesis (amino-acid biosynthesis) in Actinobacillus pleuropneumoniae serotype 3 (strain JL03).
